Glycosphingolipid biosynthesis - lacto and neolacto series in Zea mays
Subsystem of Published model iRS1563, a genome-scale metabolic model of Zea mays. It holds 9 reactions and 7 genes.
The model file names no subsystems; reactions are grouped by the subsystem or pathway that their identifiers have in BiGG, VMH, KEGG or MetaCyc, so a group may be only a fragment of its pathway.

reaction | equation | compartment | EC | gene rule | PMID
R06024_c: galactoside 2-alpha-L-fucosyltransferase / xyloglucan alpha-(1,2)-fucosyltransferase (FUT1) (FT1) | GDP-L-fucose + Glycan (G00050_c) <-> GDP + Glycan (G00055_c) | cytoplasm | - | LOC100191764 | -
R06027_c: galactoside 2-alpha-L-fucosyltransferase / xyloglucan alpha-(1,2)-fucosyltransferase (FUT1) (FT1) | GDP-L-fucose + Glycan (G00051_c) <-> GDP + Glycan (G00052_c) | cytoplasm | - | LOC100282748 | -
R06031_c: R06031_c | GDP-L-fucose + Glycan (G00057_c) <-> GDP + Glycan (G00058_c) | cytoplasm | - | LOC541913 | -
R06035_c: galactoside 2-alpha-L-fucosyltransferase / xyloglucan alpha-(1,2)-fucosyltransferase (FUT1) (FT1) | GDP-L-fucose + Glycan (G00067_c) <-> GDP + Glycan (G00071_c) | cytoplasm | - | - | -
R06041_c: R06041_c | GDP-L-fucose + Glycan (G00073_c) <-> GDP + Glycan (G00074_c) | cytoplasm | - | GRMZM2G312154 | -
R06085_c: galactoside 2-alpha-L-fucosyltransferase / xyloglucan alpha-(1,2)-fucosyltransferase (FUT1) (FT1) | GDP-L-fucose + Glycan (G00078_c) <-> GDP + Glycan (G04561_c) | cytoplasm | - | GRMZM2G042269 | -
R06086_c: R06086_c | GDP-L-fucose + Glycan (G04561_c) <-> GDP + Glycan (G00079_c) | cytoplasm | - | LOC100282748 | -
R06156_c: galactoside 2-alpha-L-fucosyltransferase / xyloglucan alpha-(1,2)-fucosyltransferase (FUT1) (FT1) | GDP-L-fucose + Glycan (G00037_c) <-> GDP + Glycan (G00044_c) | cytoplasm | - | LOC100383275 | -
R06170_c: Galactoside alpha-1,2-L-fucosyltransferase | GDP-L-fucose + Glycan (G00038_c) -> GDP + Glycan (G00039_c) | cytoplasm | - | LOC100384036 | -

Genes: LOC100191764, LOC100282748, LOC541913, GRMZM2G312154, GRMZM2G042269, LOC100383275, LOC100384036